1-deoxy-D-xylulose 5-phosphate biosynthesis in Photobacterium profundum (strain SS9)

Class: Metabolic intermediate biosynthesis

Sub-pathway: 1-deoxy-D-xylulose 5-phosphate from D-glyceraldehyde 3-phosphate and pyruvate
Step 1 of 1: 1-deoxy-D-xylulose-5-phosphate synthase, gene dxs (PBPRA0805), UniProt Q6LU07, EC 2.2.1.7
  D-glyceraldehyde 3-phosphate + pyruvate + H(+) = 1-deoxy-D-xylulose 5-phosphate + CO2 [RHEA:12605]
  Cofactors: Mg(2+), thiamine diphosphate
  Evidence for the pathway: by sequence model
